MNXR206505: reaction in the MetaNetX namespace

Reaction: neocasomorphin (MNXM1560331) + H2O (WATER) = neocasomorphin (1-5) (MNXM1560336) + L-isoleucine (MNXM728337)
Mass and charge balanced.
Compounds:
- neocasomorphin (MNXM1560331; vmhM:CE2916), C35H51N6O10, charge -1, SMILES CCC(C)C(N=C(O)C1CCCN1C(=O)C(CCC(=O)O)N=C(O)C(N=C(O)C1CCCN1C(=O)C(N)CC1=CC=C([O-])C=C1)C(C)C)C(=O)O
- H2O (WATER; mnx:WATER), H2O, charge 0, SMILES [H]O[H]
- neocasomorphin (1-5) (MNXM1560336; vmhM:CE4723), C29H40N5O9, charge -1, SMILES CC(C)C(N=C(O)C1CCCN1C(=O)C(N)CC1=CC=C([O-])C=C1)C(O)=NC(CCC(=O)O)C(=O)N1CCCC1C(=O)O
- L-isoleucine (MNXM728337; chebi:58045), C6H13NO2, charge 0, SMILES CC[C@H](C)[C@H]([NH3+])C(=O)[O-]

The same reaction in each source database:
- VMH RE0937C: Water + neocasomorphin => L-isoleucine + neocasomorphin (1-5)
- VMH RE0937E: Water + neocasomorphin => L-isoleucine + neocasomorphin (1-5)
